Slc22a1 (MGI:MGI:108111)
GO-CAM causal activity model. Organism: Mus musculus.

Annotated activities:
- Slc22a1 acts causally upstream of or within monoatomic cation transport [direct assay: PMID 12176030]
- Slc22a1 has transmembrane transporter activity [direct assay: PMID 12176030]
Other statements:
- Slc22a1 (located in plasma membrane) [sequence orthology: PMID 12176030]